Organism: Mus musculus
Source: PhosphoSitePlus regulatory sites

Modified sites with a known effect (1):
- S154 phosphorylation: ITDAVEYsAKRTPKR | domain 7tm_1 | function: activity, induced; receptor internalization, altered | PMID 19741007

Protein: Htr1b (5-hydroxytryptamine (serotonin) receptor 1B)
Protein type: GPCR, family 1; Membrane protein, integral; Membrane protein, multi-pass; Receptor, GPCR
UniProt: P28334
